Caption: Altered arginine metabolism in hemolysis.Notes: Dietary glutamine serves as a precursor for the de novo production of arginine through the citrulline–arginine pathway. Arginine is synthesized endogenously from citrulline primarily via the intestinal–renal axis. Arginase and NO synthases (NOS) compete for arginine, their common substrate. In SCD, bioavailability of arginine and NO is decreased by several mechanisms linked to hemolysis and oxidative stress. Endothelial dysfunction resulting from NO depletion and increased levels of the downstream products of ornithine metabolism (polyamines and proline) likely contribute to the pathogenesis of lung injury, fibrosis, and pulmonary hypertension. This disease paradigm has implications for all hemolytic processes. “X” means kidney dysfunction, or a block in the conversion of citrulline to arginine in the kidney. Copyright © 2008 by the American Republished with permission of the American Society of Hematology, from Mechanisms of vasculopathy in sickle cell disease and thalassemia, Morris CR, Hematology Am Soc Hematol Educ Program. 2008;2008:177–185, Copyright © 2008; permission conveyed through Copyright Clearance Center, Inc.Abbreviations: NO, nitric oxide; NOS, nitric oxide synthases; SCD, sickle cell disease; Hb, hemoglobin.
Paper: The role of the arginine metabolome in pain: implications for sickle cell disease. Nitya Bakshi, et al. J Pain Res. 2016;9:167-175. PMC4821376, F2
Pathway figure: Altered arginine metabolism in hemolysis.Notes: Dietary glutamine serves as a precursor for the de novo production of arginine through the citrulline–arginine pathway
